An enzyme

This enzyme is Transferred to 1.14.14.92.
EC 1.14.13.12
Class: Oxidoreductases > Acting on paired donors, with incorporation or reduction of molecular oxygen > With NADH or NADPH as one donor, and incorporation of one atom of oxygen into the other donor

Comment
* Transferred entry: benzoate 4-monooxygenase. Now EC 1.14.14.92, benzoate 4-monooxygenase

History
* EC 1.14.13.12 created 1976, deleted 2018
